A pathway curated in 195 organisms.

- Probable NADPH-dependent quinone reductase tdiC (EC 1.1.1.-), 1 protein
- Aminotransferase tdiD (EC 2.6.1.28), 1 protein: 3-phenylpyruvate + L-tryptophan = indole-3-pyruvate + L-phenylalanine
- Probable methyltransferase tdiE (EC 2.1.1.-), 1 protein
- Xanthone prenyltransferase A (EC 2.5.1.-), 1 protein
- Xanthone prenyltransferase B (EC 2.5.1.-), 1 protein
- Dehydrogenase xptC (EC 1.1.-.-), 1 protein
- Squalene hopane cyclase afumA (EC 5.4.99.-), 1 protein
- Cytochrome P450 monooxygenase afumB (EC 1.-.-.-), 1 protein
- Glycosyltransferase afumC (EC 2.4.1.-), 1 protein
- O-methyltransferase hasC (EC 2.1.1.-), 1 protein
- Nonribosomal peptide synthetase hasD (EC 6.3.2.-), 1 protein
- 7-dimethylallyltryptophan synthase hasE (EC 2.5.1.80, 3.4.11.17), 1 protein: dimethylallyl diphosphate + L-tryptophan = 7-(3-methylbut-2-enyl)-L-tryptophan + diphosphate; an N-terminal L-tryptophanyl-L-alpha-aminoacyl-[peptide] + H2O = an N-terminal L-alpha-aminoacyl-[peptide] + L-tryptophan
- FAD-linked oxidoreductase hasG (EC 1.1.1.-), 1 protein
- Cytochrome P450 monooxygenase hasH (EC 1.-.-.-), 1 protein
- Highly reducing polyketide synthase sphB (EC 2.3.1.-), 1 protein: holo-[ACP] + 8 malonyl-CoA + acetyl-CoA + 5 AH2 + 8 NADPH + 16 H(+) = (3R)-hydroxyoctadeca-4,10-dienoyl-[ACP] + 5 A + 8 CO2 + 8 NADP(+) + 9 CoA + 7 H2O
- Dioxygenase sphC (EC 1.14.11.-), 1 protein: sphingofungin B1 + 2-oxoglutarate + O2 = sphingofungin B + succinate + CO2
- Acetyltransferase sphE (EC 2.3.1.-), 1 protein: sphingofungin B + acetyl-CoA = sphingofungin C + CoA
- Ketoreductase sphF (EC 1.-.-.-), 1 protein: 3-oxopresphingofungin + NADPH + 2 H(+) = presphingofungin + NADP(+)
- Cytochrome P450 monooxygenase sphH (EC 1.-.-.-), 1 protein: presphingofungin + 2 reduced [NADPH--hemoprotein reductase] + O2 = sphingofungin B1 + 2 oxidized [NADPH--hemoprotein reductase] + H2O + 2 H(+)
- Cytochrome P450 monooxygenase AFLA_114810 (EC 1.-.-.-), 1 protein
- NADPH dehydrogenase afvA (EC 1.6.99.1), 1 protein: A + NADPH + H(+) = AH2 + NADP(+)
- Non-reducing polyketide synthase afvB (EC 2.3.1.-), 1 protein
- O-methyltransferase afvC (EC 2.1.1.-), 1 protein
- Methyltransferase afvD (EC 2.1.1.-), 1 protein
- Cytochrome P450 monooxygenase afvE (EC 1.-.-.-), 1 protein
- O-methyltransferase agiB (EC 2.1.1.-), 1 protein
- Ribosomally synthesized cyclic peptide asperipin-2a precursor aprA, 1 protein
- Oxidoreductase aprR (EC 1.3.1.-), 1 protein
- UstYa family oxidase aprY (EC 1.-.-.-), 1 protein
- Ankyrin-repeat domain containing transcription coregulator asaA, 1 protein
- Hydroxylase/desaturase asaB (EC 1.-.-.-), 1 protein
- Nonribosomal peptide synthetase asaC (EC 6.3.2.-), 1 protein
- Cytochrome P450 monooxygenase asaD (EC 1.-.-.-), 1 protein
- MFS transporter asaE, 1 protein
- Aspergillic acid biosynthesis cluster protein F, 1 protein
- C6 transcription factor asaR, 1 protein
- Cytochrome P450 monooxygenase dtpC (EC 1.-.-.-), 1 protein
- Imizoquin biosynthesis cluster protein A, 1 protein
- Nonribosomal peptide synthetase imqB (EC 6.3.2.-), 1 protein
- FAD-dependent monooxygenase imqC (EC 1.-.-.-), 1 protein
- 2-oxoglutarate-dependent dioxygenase imqE (EC 1.14.-.-), 1 protein
- N-methyltransferase imqF (EC 2.1.1.-), 1 protein
- O-methyltransferase imqG (EC 2.1.1.-), 1 protein
- Amino acid oxidase imqH (EC 1.5.3.-), 1 protein
- Aldehyde reductase lnaA (EC 1.2.1.101), 1 protein: L-tyrosinal + AMP + diphosphate + NADP(+) = L-tyrosine + NADPH + ATP + H(+)
- Aldehyde reductase lnbA (EC 1.2.1.101), 1 protein: L-tyrosinal + AMP + diphosphate + NADP(+) = L-tyrosine + NADPH + ATP + H(+)
- NmrA-like family domain-containing oxidoreductase lnaB (EC 1.-.-.-), 1 protein
- NmrA-like family domain-containing oxidoreductase lnbB (EC 1.-.-.-), 1 protein
- Cytochrome P450 monooxygenase lnaC (EC 1.-.-.-), 1 protein
- Cytochrome P450 monooxygenase lnaD (EC 1.-.-.-), 1 protein
- NADP-dependent oxidoreductase lnaE (EC 1.-.-.-), 1 protein
- Cytochrome P450 monooxygenase lnbC (EC 1.-.-.-), 1 protein
- NADP-dependent oxidoreductase lnbE (EC 1.-.-.-), 1 protein
- Non-reducing polyketide synthase pks27 (EC 2.3.1.-), 1 protein
- Decarboxylase AgnL1 (EC 4.1.1.-), 1 protein: (3R)-atrochrysone 2-carboxylate + H(+) = (3R)-atrochrysone + CO2
- Anthrone oxygenase AgnL2 (EC 1.10.3.-), 1 protein: emodin anthrone + O2 = emodin + H2O + H(+)
- Baeyer-Villiger oxidase AgnL3 (EC 1.-.-.-), 1 protein
- Oxidoreductase AgnL4 (EC 1.-.-.-), 1 protein
- Monooxygenase AgnL5 (EC 1.-.-.-), 1 protein
- Short chain dehydrogenase AgnL6 (EC 1.1.1.-), 1 protein
- Atrochrysone carboxyl ACP thioesterase AgnL7 (EC 3.1.2.-), 1 protein: (3R)-atrochrysone 2-carbonyl-[ACP] + H2O = (3R)-atrochrysone 2-carboxylate + holo-[ACP] + H(+)
- Dehydratase AgnL8 (EC 4.2.1.-), 1 protein
- Atrochrysone carboxylic acid synthase Agnpks1 (EC 2.3.1.-), 1 protein: holo-[ACP] + 8 malonyl-CoA + 8 H(+) = (3R)-atrochrysone 2-carbonyl-[ACP] + 8 CO2 + 8 CoA + 2 H2O
- GPI ethanolamine phosphate transferase-like protein akmlC (EC 2.-.-.-), 1 protein
- Highly reducing polyketide synthase akmlA (EC 2.3.1.-), 1 protein
- Thiohydrolase akmlB (EC 3.1.-.-), 1 protein
- Multifunctional cytochrome P450 monooxygenase akmlD (EC 1.-.-.-), 1 protein
- Cytochrome P450 monooxygenase bfoB (EC 1.-.-.-), 1 protein: 2 fonsecin B + NADPH + O2 + H(+) = bifonsecin B + NADP(+) + 2 H2O; 2 rubrofusarin B + NADPH + O2 + 3 H(+) = nigerone + NADP(+) + 2 H2O
- O-methyltransferase bfoD (EC 2.1.1.-), 1 protein
- O-methyltransferase bfoE (EC 2.1.1.-), 1 protein
- PKS-NRPS hybrid synthetase ATPKS (EC 2.3.1.-), 1 protein
- O-methyltransferase (EC 2.1.1.-), 1 protein
- Non-reducing polyketide synthase azaA (EC 2.3.1.-), 1 protein
- Highly reducing polyketide synthase azaB (EC 2.3.1.-), 1 protein
- Probable esterase azaC (EC 3.1.2.-), 1 protein
- O-acetyltransferase azaD (EC 2.3.1.-), 1 protein
- Ketoreductase azaE (EC 1.-.-.-), 1 protein
- Acyl-CoA ligase azaF (EC 6.2.1.-), 1 protein
- FAD-linked oxidoreductase azaG (EC 1.-.-.-), 1 protein
- FAD-dependent monooxygenase azaH (EC 1.-.-.-), 1 protein
- Cytochrome P450 monooxygenase azaI (EC 1.-.-.-), 1 protein
- Dehydrogenase azaJ (EC 1.-.-.-), 1 protein
- FAD-linked oxidoreductase azaL (EC 1.-.-.-), 1 protein
- Cytochrome P450 monooxygenase alt1 (EC 1.-.-.-), 1 protein
- Cytochrome P450 monooxygenase alt2 (EC 1.-.-.-), 1 protein
- Cytochrome P450 monooxygenase alt3 (EC 1.-.-.-), 1 protein
- FAD-linked oxidoreductase alt4 (EC 1.-.-.-), 1 protein
- Highly reducing polyketide synthase alt5 (EC 2.3.1.-), 1 protein
- Cytochrome P450 monooxygenase ALT8 (EC 1.-.-.-), 1 protein
- Arginine-containing cyclodipeptide synthase amaA (EC 6.3.2.-), 1 protein: L-prolyl-tRNA(Pro) + L-arginyl-tRNA(Arg) = cyclo(L-arginyl-L-prolyl) + tRNA(Pro) + tRNA(Arg) + 2 H(+)
- L-tyrosine:2-oxoglutarate aminotransferase amt1 (EC 2.6.1.5), 1 protein: L-tyrosine + 2-oxoglutarate = 3-(4-hydroxyphenyl)pyruvate + L-glutamate
- Atromentin synthetase nps3 (EC 6.4.1.10), 1 protein: 2 3-(4-hydroxyphenyl)pyruvate + 2 ATP = atromentin + 2 AMP + 2 diphosphate + H(+)
- Cytochrome P450 monooxygenase amyJ (EC 1.-.-.-), 1 protein
- Terpene cyclase amyB (EC 4.2.3.-), 1 protein
- Prenyl transferase amyC (EC 2.5.1.-), 1 protein
- Indole diterpene prenyltransferase amyD (EC 2.5.1.-), 1 protein
- Geranylgeranyl pyrophosphate synthase amyG (EC 2.5.1.-, 2.5.1.1, 2.5.1.29, 2.5.1.10), 1 protein: isopentenyl diphosphate + dimethylallyl diphosphate = (2E)-geranyl diphosphate + diphosphate; isopentenyl diphosphate + (2E)-geranyl diphosphate = (2E,6E)-farnesyl diphosphate + diphosphate; isopentenyl diphosphate + (2E,6E)-farnesyl diphosphate = (2E,6E,10E)-geranylgeranyl diphosphate + diphosphate
- FAD-dependent monooxygenase paxM (EC 1.-.-.-), 1 protein
- Cytochrome P450 monooxygenase amyP (EC 1.-.-.-), 1 protein
- Cytochrome P450 monooxygenase amyQ (EC 1.-.-.-), 1 protein
- Psoralen synthase (EC 1.14.14.141), 1 protein: (7S)-marmesin + reduced [NADPH--hemoprotein reductase] + O2 = psoralen + acetone + oxidized [NADPH--hemoprotein reductase] + 2 H2O + H(+)
- Angelicin synthase (EC 1.14.14.148), 1 protein: (S)-columbianetin + reduced [NADPH--hemoprotein reductase] + O2 = angelicin + acetone + oxidized [NADPH--hemoprotein reductase] + 2 H2O + H(+)
- 6,7,8-trihydroxycoumarin synthase (EC 1.14.14.-), 1 protein
- Xanthotoxol synthase (EC 1.14.14.-), 1 protein: psoralen + reduced [NADPH--hemoprotein reductase] + O2 = xanthotoxol + oxidized [NADPH--hemoprotein reductase] + H2O + H(+); 6-methoxycoumarin + reduced [NADPH--hemoprotein reductase] + O2 = scopoletin + oxidized [NADPH--hemoprotein reductase] + H2O + H(+)
- Arginine-containing cyclodipeptide synthase ankA (EC 6.3.2.-), 1 protein: L-tyrosyl-tRNA(Tyr) + L-arginyl-tRNA(Arg) = cyclo(L-arginyl-L-tyrosyl) + tRNA(Tyr) + tRNA(Arg) + H(+)
- FAD-dependent monooxygenase ankC (EC 1.14.13.-), 1 protein: cyclo(L-arginyl-L-dehydrotyrosyl) + AH2 + O2 = cyclo(L-arginyl-(Z)-dehydro-3,4-dihydroxytyrosyl) + A + H2O
- Cystathionine gamma-synthase-like protein ankD (EC 2.5.1.-), 1 protein: cyclo(L-arginyl-(Z)-dehydro-3,4-dihydroxytyrosyl) + O-acetyl-L-homoserine = cyclo(L-arginyl-(Z)-dehydro-4-O-homoseryl-tyrosyl) + acetate + H(+)
- NRPS-independent siderophore synthetase-like protein ankE (EC 6.-.-.-), 1 protein: cyclo(L-arginyl-(Z)-dehydro-4-O-homoseryl-tyrosyl) + citrate + ATP = NK13650 B + AMP + diphosphate + H(+)
- O-methyltransferase ankF (EC 2.1.1.-), 1 protein: NK13650 B + S-adenosyl-L-methionine = NK13650 D + S-adenosyl-L-homocysteine + H(+)
- ATP-grasp enzyme ankG, 1 protein: NK13650 D + L-aspartate + ATP = NK13650 C + ADP + phosphate + H(+); NK13650 B + L-aspartate + ATP = NK13650 A + ADP + phosphate + H(+)
- Arginine-containing cyclodipeptide synthase anoA (EC 6.3.2.-), 1 protein: L-tryptophyl-tRNA(Trp) + L-arginyl-tRNA(Arg) = cyclo(L-arginyl-L-tryptophyl) + tRNA(Trp) + tRNA(Arg) + H(+)
- Highly reducing polyketide synthase anuA (EC 2.3.1.-), 1 protein
- Short-chain dehydrogenase anuB (EC 1.1.1.-), 1 protein
- Oxidoreductase anuC (EC 1.-.-.-), 1 protein
- Cytochrome P450 monooxygenase anuE (EC 1.-.-.-), 1 protein: 2-hydroxymethyl-3-pentylphenol + reduced [NADPH--hemoprotein reductase] + O2 = (8S)-annullatin E + oxidized [NADPH--hemoprotein reductase] + H2O + H(+)
- FAD-linked oxidoreductase anuG (EC 1.-.-.-), 1 protein: (2S,9S)-annullatin H + 2 A = (2S,9S)-annullatin D + 2 AH2
- Prenyltransferase anuH (EC 2.5.1.-), 1 protein: (8S)-annullatin E + dimethylallyl diphosphate = (8S)-annullatin J + diphosphate
- Highly reducing polyketide synthase rusA (EC 2.3.1.-), 1 protein
- Short-chain dehydrogenase/reductase rusB (EC 1.1.1.-), 1 protein
- Cupin-domain-containing oxidoreductase rusC (EC 1.-.-.-), 1 protein
- Short-chain dehydrogenase/reductase rusD (EC 1.1.1.-), 1 protein
- FAD-linked oxidoreductase rusE (EC 1.-.-.-), 1 protein
- Cytochrome P450 monooxygenase rusF (EC 1.-.-.-), 1 protein
- FAD-binding monooxygenase rusG (EC 1.14.13.-), 1 protein
- O-methyltransferase aoiF (EC 2.1.1.-), 1 protein
- Non-reducing polyketide synthase aoiG (EC 2.3.1.-), 1 protein
- Bifunctional methyltransferase-halogenase aoiQ (EC 1.14.14.-, 1.5.1.37, 1.5.1.45, 2.1.1.-), 1 protein: FADH2 + NAD(+) = FAD + NADH + 2 H(+); FADH2 + NADP(+) = FAD + NADPH + 2 H(+)
- Non-reducing polyketide synthase diaA (EC 2.3.1.-), 1 protein: holo-[ACP] + 6 malonyl-CoA + acetyl-CoA + 6 H(+) = 3,5,7,9,11,13-hexaoxotetradecanoyl-[ACP] + 6 CO2 + 7 CoA
- Thioesterase diaB (EC 3.1.2.-), 1 protein: 3,5,7,9,11,13-hexaoxotetradecanoyl-[ACP] = dehydrocitreoisocoumarin + holo-[ACP] + H2O
- Short chain dehydrogenase diaC (EC 1.1.1.-), 1 protein
- Cytochrome P450 monooxygenase hepC (EC 1.-.-.-), 1 protein
- Cytochrome P450 monooxygenase hepD (EC 1.-.-.-), 1 protein
- Cytochrome P450 monooxygenase hepE (EC 1.-.-.-), 1 protein
- Cytochrome P450 monooxygenase hepH (EC 1.-.-.-), 1 protein
- Histidinol dehydrogenase homolog oryD (EC 1.1.-.-), 1 protein
- Citrate synthase-like protein oryE (EC 2.3.3.-), 1 protein
- Alpha-ketoglutarate-dependent dioxygenase oryG (EC 1.14.11.-), 1 protein
- Lactonohydrolase oryH (EC 3.1.1.-), 1 protein
- Oryzines biosynthesis cluster protein J, 1 protein
- Ankyrin repeat domain-containing protein oryK, 1 protein
- Lactonohydrolase oryL (EC 3.1.1.-), 1 protein
- Cis-aconitate decarboxylase-like protein oryM (EC 4.1.1.-), 1 protein
- Acyl-CoA ligase oryP (EC 6.2.-.-), 1 protein
- Cytochrome P450 monooxygenase oryQ (EC 1.-.-.-), 1 protein
- 2-methylcitrate dehydratase-like protein oryR (EC 4.2.1.-), 1 protein
- Fatty acid synthase subunit beta (EC 2.3.1.86, 3.1.2.14, 4.2.1.59, 1.3.1.9, 2.3.1.38, 2.3.1.39), 1 protein: acetyl-CoA + n malonyl-CoA + 2n NADPH + 4n H(+) = a long-chain-acyl-CoA + n CoA + n CO2 + 2n NADP(+).; holo-[ACP] + acetyl-CoA = acetyl-[ACP] + CoA; holo-[ACP] + malonyl-CoA = malonyl-[ACP] + CoA; a (3R)-hydroxyacyl-[ACP] = a (2E)-enoyl-[ACP] + H2O; a 2,3-saturated acyl-[ACP] + NAD(+) = a (2E)-enoyl-[ACP] + NADH + H(+); (9Z)-octadecenoyl-[ACP] + H2O = (9Z)-octadecenoate + holo-[ACP] + H(+)
- Acyl-CoA ligase ppsA (EC 6.2.1.13, 6.2.1.17), 1 protein: acetate + ATP + CoA = acetyl-CoA + ADP + phosphate; propanoate + ATP + CoA = propanoyl-CoA + AMP + diphosphate
- Reducing polyketide synthase ppsB (EC 2.3.1.-), 1 protein
- 4'-hydroxy-3'-methoxypropiophenone carrier protein ppsC, 1 protein
- Apicidin F synthase (EC 6.3.2.-), 1 protein
- Efflux pump apf11, 1 protein
- Cytochrome b5-like reductase apf12 (EC 1.-.-.-), 1 protein
- Delta-1-pyrroline-5-carboxylate reductase apf3 (EC 1.5.1.-), 1 protein
- Aminotransferase apf4 (EC 2.6.1.-), 1 protein
- Fatty acid synthase apf5 (EC 2.3.1.41), 1 protein: a fatty acyl-[ACP] + malonyl-[ACP] + H(+) = a 3-oxoacyl-[ACP] + holo-[ACP] + CO2
- O-methyltransferase apf6 (EC 2.1.1.-), 1 protein
- Cytochrome P450 monooxygenase apf7 (EC 1.-.-.-), 1 protein
- Cytochrome P450 monooxygenase apf8 (EC 1.-.-.-), 1 protein
- FAD-linked oxidoreductase apf9 (EC 1.-.-.-), 1 protein
- Bikaverin polyketide synthase bik1 (EC 2.3.1.-), 1 protein
- FAD-dependent monooxygenase bik2 (EC 1.-.-.-), 1 protein
- O-methyltransferase bik3 (EC 2.1.1.-), 1 protein
- N-benzoylphenylalaninol synthetase apmA (EC 1.-.-.-, 6.3.2.-), 1 protein: benzoate + L-phenylalanine + 2 AH2 + 2 ATP = N-benzoyl-L-phenylalaninol + 2 A + 2 AMP + 2 diphosphate + H(+)
- Nonribosomal peptide synthetase apmB (EC 6.3.2.-), 1 protein: N-benzoyl-L-phenylalaninol + benzoate + L-phenylalanine + 2 ATP = asperphenamate + 2 AMP + 2 diphosphate + H(+)
- Highly reducing polyketide synthase apmlA (EC 2.3.1.-), 1 protein
- Aldehyde reductase 1 (EC 1.1.1.-), 1 protein
- Aldehyde reductase 2 (EC 1.1.1.-), 1 protein
- Aldehyde reductase 3 (EC 1.1.1.-), 1 protein
- Adenylate-forming reductase CAR (EC 1.2.1.-), 1 protein
- Vibralactone cyclase (EC 3.-.-.-), 1 protein
- 4-hydroxybenzoate decarboxylase (EC 1.-.-.-), 1 protein
- FAD-dependent monooxygenase vibO (EC 1.-.-.-), 1 protein
- UbiA prenyltransferase vibP1 (EC 2.5.1.-), 1 protein
- UbiA prenyltransferase vibP2 (EC 2.5.1.-), 1 protein
- Cytochrome P450 monooxygenase ARMGADRAFT_1018417 (EC 1.-.-.-), 1 protein
- Cytochrome P450 monooxygenase ARMGADRAFT_1018418 (EC 1.-.-.-), 1 protein
- Cytochrome P450 monooxygenase ARMGADRAFT_1018420 (EC 1.-.-.-), 1 protein
- Short-chain dehydrogenase/reductase ARMGADRAFT_1018421 (EC 1.1.1.-), 1 protein
- Dehydrogenase ARMGADRAFT_1018426 (EC 1.1.1.-), 1 protein
- Short-chain dehydrogenase/reductase ARMGADRAFT_1018437 (EC 1.1.1.-), 1 protein
- Short-chain dehydrogenase/reductase ARMGADRAFT_1048226 (EC 1.1.1.-), 1 protein
- O-methyltransferase ARMGADRAFT_1088206 (EC 2.1.1.-), 1 protein
- Short-chain dehydrogenase/reductase ARMGADRAFT_1169971 (EC 1.1.1.-), 1 protein
- Cytochrome P450 monooxygenase ARMGADRAFT_974139 (EC 1.-.-.-), 1 protein
- Delta(6)-protoilludene synthase (EC 4.2.3.135), 1 protein: (2E,6E)-farnesyl diphosphate = Delta(6)-protoilludene + diphosphate
- Orsellinic acid synthase ArmB (EC 2.3.1.-), 1 protein
- Nonribosomal peptide synthetase aspA (EC 6.3.2.-), 1 protein
- Asperlicin C monooxygenase aspB (EC 1.14.13.216), 1 protein: asperlicin C + NADPH + O2 + H(+) = asperlicin E + NADP(+) + H2O; asperlicin C + NADH + O2 + H(+) = asperlicin E + NAD(+) + H2O
- Nonribosomal peptide synthetase aspC (EC 6.3.2.-), 1 protein
- Arginine-containing cyclodipeptide synthase ateA (EC 6.3.2.-), 1 protein: L-glutamyl-tRNA(Glu) + L-arginyl-tRNA(Arg) = cyclo(L-arginyl-L-glutamyl) + tRNA(Glu) + tRNA(Arg) + 2 H(+)
- N-methyltransferase benX (EC 2.1.1.-), 1 protein
- Nonribisomal peptide synthetase benY (EC 6.3.1.-), 1 protein
- Nonribisomal peptide synthetase benZ (EC 6.3.1.-), 1 protein
- Reductase pytE (EC 1.-.-.-), 1 protein
- Thioesterase pytI (EC 3.1.-.-), 1 protein
- Highly reducing polyketide synthase valA (EC 2.3.1.-), 1 protein
- Nonribisomal peptide synthetase valB (EC 6.3.1.-), 1 protein
- Atromentin synthetase atrA (EC 6.4.1.10), 1 protein: 2 3-(4-hydroxyphenyl)pyruvate + 2 ATP = atromentin + 2 AMP + 2 diphosphate + H(+)
- L-tyrosine:2-oxoglutarate aminotransferase atrD (EC 2.6.1.5), 1 protein: L-tyrosine + 2-oxoglutarate = 3-(4-hydroxyphenyl)pyruvate + L-glutamate
- Arginine-containing cyclodipeptide synthase avaA (EC 6.3.2.-), 1 protein: L-tryptophyl-tRNA(Trp) + L-arginyl-tRNA(Arg) = cyclo(L-arginyl-L-tryptophyl) + tRNA(Trp) + tRNA(Arg) + H(+)
- Putative transcription factor avaE, 1 protein
- Ava biosynthesis cluster protein G, 1 protein
- Cytochrome P450 monooxygenase avaH (EC 1.-.-.-), 1 protein
- Cytochrome P450 monooxygenase avaI, 1 protein
- MFS-type transporter avaJ, 1 protein
- MFS-type transporter avaK, 1 protein
- Cytochrome P450 monooxygenase avaL (EC 1.-.-.-), 1 protein
- Ava biosynthesis cluster protein M, 1 protein
- Cytochrome P450 monooxygenase-like protein avaN, 1 protein
- Ava biosynthesis cluster protein O, 1 protein
- UDP-glucosyltransferase avaP (EC 2.4.1.-), 1 protein
- Non-reducing polyketide synthase aveA (EC 2.3.1.-), 1 protein: D-alanyl-[D-alanyl-carrier protein] + 3 malonyl-CoA + 2 H(+) = (8R)-2,4-dihydroxy-8-methyl isoindolinone + holo-[D-alanyl-carrier protein] + 3 CO2 + 3 CoA + H2O
- ATP-grasp enzyme aveB (EC 6.3.2.-), 1 protein: O-chloroisoindolinone-L-homoserine + L-leucine + ATP = isoindolamide A + ADP + phosphate + H(+); O-isoindolinone-L-homoserine + L-leucine + ATP = L-leucyl-(O-isoindolinone)-L-homoserine + ADP + phosphate + H(+)
- Nonribosomal peptide synthetase aveC (EC 6.2.1.54), 1 protein: holo-[D-alanyl-carrier protein] + D-alanine + ATP = D-alanyl-[D-alanyl-carrier protein] + AMP + diphosphate
- Flavin-dependent halogenase aveE (EC 1.14.14.-), 1 protein: (8R)-2,4-dihydroxy-8-methyl isoindolinone + FADH2 + chloride + O2 = (8R)-6-chloro-2,4-dihydroxy-8-methyl isoindolinone + FAD + 2 H2O + H(+)
- Alanine racemase aveF (EC 5.1.1.1), 1 protein: L-alanine = D-alanine
- Cystathionine gamma-synthase-like protein aveG (EC 2.5.1.-), 1 protein: (8R)-6-chloro-2,4-dihydroxy-8-methyl isoindolinone + O-acetyl-L-homoserine = O-chloroisoindolinone-L-homoserine + acetate
- Highly reducing polyketide synthase 17 (EC 2.3.1.-), 1 protein
- Polyenoic acids biosynthesis gene cluster protein Ba17b, 1 protein
- Bergaptol O-methyltransferase (EC 2.1.1.69), 1 protein: bergaptol + S-adenosyl-L-methionine = bergapten + S-adenosyl-L-homocysteine
- Esculetin O-methyltransferase (EC 2.1.1.-, 2.1.1.69, 2.1.1.70), 1 protein: bergaptol + S-adenosyl-L-methionine = bergapten + S-adenosyl-L-homocysteine; xanthotoxol + S-adenosyl-L-methionine = xanthotoxin + S-adenosyl-L-homocysteine + H(+); esculetin + S-adenosyl-L-methionine = isoscopoletin + S-adenosyl-L-homocysteine + H(+); esculetin + S-adenosyl-L-methionine = scopoletin + S-adenosyl-L-homocysteine + H(+)
- Cytochrome P450 monooxygenase BOT1 (EC 1.-.-.-), 1 protein
- Presilphiperfolan-8-beta-ol synthase (EC 4.2.3.74), 1 protein: (2E,6E)-farnesyl diphosphate + H2O = presilphiperfolan-8beta-ol + diphosphate
- Cytochrome P450 monooxygenase BOT3 (EC 1.-.-.-), 1 protein
- Cytochrome P450 monooxygenase BOT4 (EC 1.-.-.-), 1 protein
- Acetyltransferase BOT5 (EC 2.3.1.-), 1 protein
- Cytochrome P450 monooxygenase BoyC (EC 1.-.-.-), 1 protein
- Cytochrome P450 monooxygenase BoyF (EC 1.-.-.-), 1 protein
- Glutathione S-transferase BoyG (EC 2.5.1.18), 1 protein: RX + glutathione = an S-substituted glutathione + a halide anion + H(+)
- Acetyltransferase BoyH (EC 2.3.1.-), 1 protein
- Aminotransferase BoyI (EC 2.6.1.-), 1 protein
- Gamma-glutamyl cyclotransferase BoyK (EC 4.3.2.9), 1 protein: an alpha-(gamma-L-glutamyl)-L-amino acid = 5-oxo-L-proline + an L-alpha-amino acid
- O-methyltransferase boyM (EC 2.1.1.-), 1 protein
- Nonribosomal peptide synthetase BoyP (EC 6.3.2.-), 1 protein
- Highly reducing polyketide synthase BoyR (EC 2.3.1.-), 1 protein
- Cytochrome P450 monooxygenase BoyY (EC 1.-.-.-), 1 protein
- Terpene cyclase braA (EC 4.2.3.-), 1 protein: (2E,6E)-farnesyl diphosphate + H2O = trichobrasilenol + diphosphate
- O-glycosyltransferase braB (EC 2.4.1.-), 1 protein
- Cytochrome P450 monooxygenase braC (EC 1.-.-.-), 1 protein
- Reducing polyketide synthase bty30 (EC 1.-.-.-, 2.3.1.-), 1 protein
- Cytochrome P450 monooxygenase bty34 (EC 1.14.-.-), 1 protein
- Oxidoreductase bty37 (EC 1.-.-.-), 1 protein
- Valine N-monooxygenase 1 (EC 1.14.14.38, 1.14.14.39), 1 protein: L-valine + 2 reduced [NADPH--hemoprotein reductase] + 2 O2 = (E)-2-methylpropanal oxime + 2 oxidized [NADPH--hemoprotein reductase] + CO2 + 3 H2O + 2 H(+); L-valine + reduced [NADPH--hemoprotein reductase] + O2 = N-hydroxy-L-valine + oxidized [NADPH--hemoprotein reductase] + H2O + 2 H(+); N-hydroxy-L-valine + reduced [NADPH--hemoprotein reductase] + O2 = N,N-dihydroxy-L-valine + oxidized [NADPH--hemoprotein reductase] + H2O + H(+); L-isoleucine + 2 reduced [NADPH--hemoprotein reductase] + 2 O2 = (1E,2S)-2-methylbutanal oxime + 2 oxidized [NADPH--hemoprotein reductase] + CO2 + 3 H2O + 2 H(+); L-isoleucine + reduced [NADPH--hemoprotein reductase] + O2 = N-hydroxy-L-isoleucine + oxidized [NADPH--hemoprotein reductase] + H2O + 2 H(+); N-hydroxy-L-isoleucine + reduced [NADPH--hemoprotein reductase] + O2 = N,N-dihydroxy-L-isoleucine + oxidized [NADPH--hemoprotein reductase] + H2O + H(+)
- Isoleucine N-monooxygenase 1 (EC 1.14.14.39, 1.14.14.38), 1 protein: L-isoleucine + 2 reduced [NADPH--hemoprotein reductase] + 2 O2 = (1E,2S)-2-methylbutanal oxime + 2 oxidized [NADPH--hemoprotein reductase] + CO2 + 3 H2O + 2 H(+); L-isoleucine + reduced [NADPH--hemoprotein reductase] + O2 = N-hydroxy-L-isoleucine + oxidized [NADPH--hemoprotein reductase] + H2O + 2 H(+); N-hydroxy-L-isoleucine + reduced [NADPH--hemoprotein reductase] + O2 = N,N-dihydroxy-L-isoleucine + oxidized [NADPH--hemoprotein reductase] + H2O + H(+); L-valine + 2 reduced [NADPH--hemoprotein reductase] + 2 O2 = (E)-2-methylpropanal oxime + 2 oxidized [NADPH--hemoprotein reductase] + CO2 + 3 H2O + 2 H(+); L-valine + reduced [NADPH--hemoprotein reductase] + O2 = N-hydroxy-L-valine + oxidized [NADPH--hemoprotein reductase] + H2O + 2 H(+); N-hydroxy-L-valine + reduced [NADPH--hemoprotein reductase] + O2 = N,N-dihydroxy-L-valine + oxidized [NADPH--hemoprotein reductase] + H2O + H(+)
- Isoleucine N-monooxygenase 2 (EC 1.14.14.39, 1.14.14.38), 1 protein: L-isoleucine + 2 reduced [NADPH--hemoprotein reductase] + 2 O2 = (1E,2S)-2-methylbutanal oxime + 2 oxidized [NADPH--hemoprotein reductase] + CO2 + 3 H2O + 2 H(+); L-isoleucine + reduced [NADPH--hemoprotein reductase] + O2 = N-hydroxy-L-isoleucine + oxidized [NADPH--hemoprotein reductase] + H2O + 2 H(+); N-hydroxy-L-isoleucine + reduced [NADPH--hemoprotein reductase] + O2 = N,N-dihydroxy-L-isoleucine + oxidized [NADPH--hemoprotein reductase] + H2O + H(+); L-valine + 2 reduced [NADPH--hemoprotein reductase] + 2 O2 = (E)-2-methylpropanal oxime + 2 oxidized [NADPH--hemoprotein reductase] + CO2 + 3 H2O + 2 H(+); L-valine + reduced [NADPH--hemoprotein reductase] + O2 = N-hydroxy-L-valine + oxidized [NADPH--hemoprotein reductase] + H2O + 2 H(+); N-hydroxy-L-valine + reduced [NADPH--hemoprotein reductase] + O2 = N,N-dihydroxy-L-valine + oxidized [NADPH--hemoprotein reductase] + H2O + H(+)
- Cytochrome P450 81F1 (EC 1.14.-.-), 1 protein
- Cytochrome P450 81F2 (EC 1.14.-.-), 1 protein
- Cytochrome P450 81F3 (EC 1.14.-.-), 1 protein
- Cytochrome P450 81F4 (EC 1.14.-.-), 1 protein
- Gamma-glutamyl peptidase 1 (EC 3.4.19.16), 1 protein: an S-[(1E)-1-(hydroxyimino)-omega-(methylsulfanyl)alkyl]-L-glutathione + H2O = an S-[(1E)-1-(hydroxyimino)-omega-(methylsulfanyl)alkyl]-L-cysteinylglycine + L-glutamate; (E)-1-(glutathione-S-yl)-2-(1H-indol-3-yl)acetohydroximate + H2O = (E)-1-(glycyl-L-cystein-S-yl)-2-(1H-indol-3-yl)acetohydroximate + L-glutamate; 2-(glutathion-S-yl)-2-(1H-indol-3-yl)acetonitrile + H2O = 2-(glycyl-L-cystein-S-yl)-2-(1H-indol-3-yl)acetonitrile + L-glutamate; (Z)-1-(glutathione-S-yl)-2-phenylacetohydroximate + H2O = (Z)-1-(glycyl-L-cystein-S-yl)-2-phenylacetohydroximate + L-glutamate
- Gamma-glutamyl peptidase 2 (EC 3.4.19.16), 1 protein: an S-[(1E)-1-(hydroxyimino)-omega-(methylsulfanyl)alkyl]-L-glutathione + H2O = an S-[(1E)-1-(hydroxyimino)-omega-(methylsulfanyl)alkyl]-L-cysteinylglycine + L-glutamate; (E)-1-(glutathione-S-yl)-2-(1H-indol-3-yl)acetohydroximate + H2O = (E)-1-(glycyl-L-cystein-S-yl)-2-(1H-indol-3-yl)acetohydroximate + L-glutamate; 2-(glutathion-S-yl)-2-(1H-indol-3-yl)acetonitrile + H2O = 2-(glycyl-L-cystein-S-yl)-2-(1H-indol-3-yl)acetonitrile + L-glutamate; (Z)-1-(glutathione-S-yl)-2-phenylacetohydroximate + H2O = (Z)-1-(glycyl-L-cystein-S-yl)-2-phenylacetohydroximate + L-glutamate
- Gamma-glutamyl peptidase 3 (EC 3.4.19.16), 1 protein: an S-[(1E)-1-(hydroxyimino)-omega-(methylsulfanyl)alkyl]-L-glutathione + H2O = an S-[(1E)-1-(hydroxyimino)-omega-(methylsulfanyl)alkyl]-L-cysteinylglycine + L-glutamate; (E)-1-(glutathione-S-yl)-2-(1H-indol-3-yl)acetohydroximate + H2O = (E)-1-(glycyl-L-cystein-S-yl)-2-(1H-indol-3-yl)acetohydroximate + L-glutamate; 2-(glutathion-S-yl)-2-(1H-indol-3-yl)acetonitrile + H2O = 2-(glycyl-L-cystein-S-yl)-2-(1H-indol-3-yl)acetonitrile + L-glutamate; (Z)-1-(glutathione-S-yl)-2-phenylacetohydroximate + H2O = (Z)-1-(glycyl-L-cystein-S-yl)-2-phenylacetohydroximate + L-glutamate
- Gamma-glutamyl peptidase 4 (EC 3.4.19.-), 1 protein
- Gamma-glutamyl peptidase 5 (EC 3.4.19.-), 1 protein
- Indole glucosinolate O-methyltransferase 1 (EC 2.1.1.-), 1 protein
- Indole glucosinolate O-methyltransferase 2 (EC 2.1.1.-), 1 protein
- Indole glucosinolate O-methyltransferase 3 (EC 2.1.1.-), 1 protein
- Indole glucosinolate O-methyltransferase 4 (EC 2.1.1.-), 1 protein
- Indole glucosinolate O-methyltransferase 5 (EC 2.1.1.-), 1 protein
- 3-isopropylmalate dehydrogenase 1, chloroplastic (EC 1.1.1.85), 1 protein: (2R,3S)-3-isopropylmalate + NAD(+) = 4-methyl-2-oxopentanoate + CO2 + NADH
- Highly reducing polyketide synthase calA (EC 2.3.1.-), 1 protein
- Cytochrome P450 monooxygenase calE (EC 1.-.-.-), 1 protein
- Bifunctional decalin synthase calF (EC 1.1.3.-, 5.5.1.-), 1 protein
- Methyltransferase calH (EC 2.1.1.-), 1 protein
- Oxidoreductase calI (EC 1.-.-.-), 1 protein
- Acyltransferase calJ (EC 2.3.1.-), 1 protein
- Trans-enoyl reductase calK (EC 1.-.-.-), 1 protein
- Cytochrome P450 monooxygenase calL (EC 1.-.-.-), 1 protein
- Oxidoreductase calM (EC 1.-.-.-), 1 protein
- Possible spiroacetal forming enzyme ccdB, 1 protein
- Acetyltransferase ccdC (EC 2.3.2.-), 1 protein
- FAD-linked oxidoreductase ccdE (EC 1.1.1.-), 1 protein
- FAD-dependent monooxygenase ccdF (EC 1.-.-.-), 1 protein
- Acetate lyase ccdG (EC 4.-.-.-), 1 protein
- Trans-enoyl reductase ccdH (EC 1.-.-.-), 1 protein
- Multicopper oxidase ccdJ (EC 1.10.3.-), 1 protein
- Non-reducing polyketide synthase ccdL (EC 2.3.1.-), 1 protein
- O-acyltransferase ccdM (EC 2.3.1.-), 1 protein
- Short-chain dehydrogenase ccdN (EC 1.1.1.-), 1 protein
- Dehydrogenase ccdO (EC 1.-.-.-), 1 protein
- Diels-Alderase cghA (EC 5.5.1.-), 1 protein: (2S)-3-[(2S)-3,5-dioxo-4-[(2E,4R,6R,8E,10E,12E)-4,6,12-trimethyltetradeca-2,8,10,12-tetraenoyl]pyrrolidin-2-yl]-2-hydroxy-2-methylpropanoate = sch 210972
- 4-hydroxy-4-methyl-2-oxoglutarate aldolase cghB (EC 4.1.3.17), 1 protein: 4-hydroxy-4-methyl-2-oxoglutarate = 2 pyruvate
- Trans-enoyl reductase cghC (EC 1.-.-.-), 1 protein: (2S,4S)-4-hydroxy-4-methylglutamate + 8 malonyl-CoA + 3 S-adenosyl-L-methionine + 8 NADPH + ATP + 11 H(+) = (2S)-3-[(2S)-3,5-dioxo-4-[(2E,4R,6R,8E,10E,12E)-4,6,12-trimethyltetradeca-2,8,10,12-tetraenoyl]pyrrolidin-2-yl]-2-hydroxy-2-methylpropanoate + AMP + 3 S-adenosyl-L-homocysteine + 8 CO2 + diphosphate + 8 NADP(+) + 8 CoA + 6 H2O
- Sch210972 biosynthesis cluster protein E, 1 protein
- Hybrid PKS-NRPS synthetase cghG (EC 2.3.1.-, 6.3.2.-), 1 protein: (2S,4S)-4-hydroxy-4-methylglutamate + 8 malonyl-CoA + 3 S-adenosyl-L-methionine + 8 NADPH + ATP + 11 H(+) = (2S)-3-[(2S)-3,5-dioxo-4-[(2E,4R,6R,8E,10E,12E)-4,6,12-trimethyltetradeca-2,8,10,12-tetraenoyl]pyrrolidin-2-yl]-2-hydroxy-2-methylpropanoate + AMP + 3 S-adenosyl-L-homocysteine + 8 CO2 + diphosphate + 8 NADP(+) + 8 CoA + 6 H2O
- PKS-NRPS hybrid synthetase cheA (EC 2.3.1.-, 6.3.2.-), 1 protein
- Enoyl reductase cheB (EC 1.-.-.-), 1 protein
- Diels-Alderase cheD (EC 5.5.1.-), 1 protein
- Cytochrome P450 monooxygenase cheE (EC 1.-.-.-), 1 protein
- FAD-linked oxidoreductase cheF (EC 1.-.-.-), 1 protein
- Cytochrome P450 monooxygenase cheG (EC 1.-.-.-), 1 protein
- 2-acyl-4-prenylphloroglucinol 6-prenyltransferase, chloroplastic (EC 2.5.1.137), 1 protein: a 2-acyl-4-prenylphloroglucinol + dimethylallyl diphosphate = a 2-acyl-4,6-diprenylphloroglucinol + diphosphate; a 2-acyl-4,6-diprenylphloroglucinol + dimethylallyl diphosphate = a 2-acyl-4,6,6-triprenylphloroglucinol + diphosphate
- 4-coumarate--CoA ligase CCL1 (EC 6.2.1.12), 1 protein: (E)-4-coumarate + ATP + CoA = (E)-4-coumaroyl-CoA + AMP + diphosphate
- Isovalerate--CoA ligase CCL2 (EC 6.2.1.-), 1 protein: 3-methylbutanoate + ATP + CoA = 3-methylbutanoyl-CoA + AMP + diphosphate; butanoate + ATP + CoA = butanoyl-CoA + AMP + diphosphate; hexanoate + ATP + CoA = hexanoyl-CoA + AMP + diphosphate; pentanoate + ATP + CoA = pentanoyl-CoA + AMP + diphosphate; 3-methylpentanoate + ATP + CoA = 3-methylpentanoyl-CoA + AMP + diphosphate; 4-methylpentanoate + ATP + CoA = 4-methylpentanoyl-CoA + AMP + diphosphate
- Acetate--CoA ligase CCL3 (EC 6.2.1.1, 6.2.1.-, 6.2.1.17), 1 protein: acetate + ATP + CoA = acetyl-CoA + AMP + diphosphate; propanoate + ATP + CoA = propanoyl-CoA + AMP + diphosphate; butanoate + ATP + CoA = butanoyl-CoA + AMP + diphosphate; 3-methylbutanoate + ATP + CoA = 3-methylbutanoyl-CoA + AMP + diphosphate; pentanoate + ATP + CoA = pentanoyl-CoA + AMP + diphosphate; hexanoate + ATP + CoA = hexanoyl-CoA + AMP + diphosphate; 2-methylpropanoate + ATP + CoA = 2-methylpropanoyl-CoA + AMP + diphosphate; 2-methylbutanoate + ATP + CoA = 2-methylbutanoyl-CoA + AMP + diphosphate; 2-methylpentanoate + ATP + CoA = 2-methylpentanoyl-CoA + AMP + diphosphate; 3-methylpentanoate + ATP + CoA = 3-methylpentanoyl-CoA + AMP + diphosphate; 4-methylpentanoate + ATP + CoA = 4-methylpentanoyl-CoA + AMP + diphosphate
- 2-methylpropanoate--CoA ligase CCL4 (EC 6.2.1.-, 6.2.1.17), 1 protein: 2-methylpropanoate + ATP + CoA = 2-methylpropanoyl-CoA + AMP + diphosphate; propanoate + ATP + CoA = propanoyl-CoA + AMP + diphosphate; butanoate + ATP + CoA = butanoyl-CoA + AMP + diphosphate; 2-methylbutanoate + ATP + CoA = 2-methylbutanoyl-CoA + AMP + diphosphate
- 2-acylphloroglucinol 4-prenyltransferase, chloroplastic (EC 2.5.1.136), 1 protein: a 2-acylphloroglucinol + dimethylallyl diphosphate = a 2-acyl-4-prenylphloroglucinol + diphosphate
- Desmethylxanthohumol 6'-O-methyltransferase (EC 2.1.1.338), 1 protein: desmethylxanthohumol + S-adenosyl-L-methionine = xanthohumol + S-adenosyl-L-homocysteine + H(+); xanthogalenol + S-adenosyl-L-methionine = 4'-O-methylxanthohumol + S-adenosyl-L-homocysteine + H(+)
- Xanthohumol 4-O-methyltransferase (EC 2.1.1.339, 2.1.1.338, 2.1.1.154), 1 protein: xanthohumol + S-adenosyl-L-methionine = 4-O-methylxanthohumol + S-adenosyl-L-homocysteine + H(+); desmethylxanthohumol + S-adenosyl-L-methionine = xanthohumol + S-adenosyl-L-homocysteine + H(+); isoliquiritigenin + S-adenosyl-L-methionine = 2'-O-methylisoliquiritigenin + S-adenosyl-L-homocysteine + H(+); trans-resveratrol + S-adenosyl-L-methionine = 3-methoxy-4',5-dihydroxy-trans-stilbene + S-adenosyl-L-homocysteine + H(+)
- 2-acylphloroglucinol 4-prenyltransferase (EC 2.5.1.136), 1 protein: 2',4,4',6'-tetrahydroxychalcone + dimethylallyl diphosphate = desmethylxanthohumol + diphosphate; a 2-acylphloroglucinol + dimethylallyl diphosphate = a 2-acyl-4-prenylphloroglucinol + diphosphate

Pathway: Secondary metabolite biosynthesis. (part 2 of 4)
